Pentose and glucuronate interconversion in Salmonella heidelberg (strain SL476)

Class: Carbohydrate metabolism

Member: Uronate isomerase, gene uxaC (SeHA_C3383), UniProt B4THM8, EC 5.3.1.12
  D-glucuronate = D-fructuronate [RHEA:13049]
  aldehydo-D-galacturonate = keto-D-tagaturonate [RHEA:27702]
  Evidence for the pathway: by sequence model
Member: Mannonate dehydratase, gene uxuA (SeHA_C3381), UniProt B4THM6, EC 4.2.1.8
  D-mannonate = 2-dehydro-3-deoxy-D-gluconate + H2O [RHEA:20097]
  Cofactors: Fe(2+), Mn(2+)
  Evidence for the pathway: by sequence model
